Vicious cycle between osteoclasts and cancer cells in the bone
Acidic microenvironment and bone pain in cancer-colonized bone. Toshiyuki Yoneda, et al. Bonekey Rep. 2015;4:690. PMC4422089, F2

Vicious cycle between osteoclasts and cancer cells in the bone. Bone-derived growth factors, (GFs) such as insulin-like growth factors (IGF) and transforming growth factor-β (TGF-β), promote proliferation and inhibit apoptosis and stimulate epithelial–mesenchymal transition (EMT) and production of bone-modifying cytokines such as parathyroid hormone-related protein (PTH-rP), prostaglandin E2 (PGE2) and interleukin-11 (IL-11) in bone-colonizing cancer cells, supporting the ‘Seed and Soil' theory proposed by Paget. These bone-modifying factors further stimulate osteoclastic bone resorption via activation of receptor activator of the nuclear factor-κB (RANKL)/RANK pathway in osteoblasts and osteoclasts, thereby further increasing the release of bone-stored growth factors, thus establishing ‘vicious cycle' between bone-resorbing osteoclasts and bone-colonizing cancer cells. Some bone-colonizing cancer cells reside in stromal cell niche via cell–cell contact mediated by cell adhesion molecules (CAMs) and stay dormant or undergo EMT and acquire further aggressiveness. Sensory neurons innervate bone. Role of osteocytes in bone metastasis needs to be elucidated. CAM, cell adhesion molecule, CNS, central nervous system, EMT, epithelial–mesenchymal transition, RANK, receptor activation of NF-κB, RANKL, receptor activation of NF-κB ligand.

Candidate Homo sapiens genes, from OCR of the figure and alias matching: TNFRSF11A, KRIT1, TNFSF11
